Type: synthetic organic

Targets:
1. GABAB1 [Gabbr1] (antagonist; pKd 8.9; rat; PMID 9069281)
2. GABAB receptor [Gabbr1|Gabbr2|Kctd8|Kctd12|Kctd16] (antagonist; pKd 9.0; rat; PMID 10692480)

Ligand: [125I]CGP64213